Reaction: dTTP (MNXM394) [side 1] + ADP (MNXM40333) [side 2] = dTTP (MNXM394) [side 2] + ADP (MNXM40333) [side 1]
Mass and charge balanced. Transport between compartments.
Compounds:
- dTTP (MNXM394; chebi:37568), C10H13N2O14P3, charge -4, SMILES CC1=CN([C@H]2C[C@H](O)[C@@H](COP(=O)([O-])OP(=O)([O-])OP(=O)([O-])[O-])O2)C(=O)NC1=O
- ADP (MNXM40333; chebi:456216), C10H12N5O10P2, charge -3, SMILES NC1=NC=NC2=C1N=CN2[C@@H]1O[C@H](COP(=O)([O-])OP(=O)([O-])[O-])[C@@H](O)[C@H]1O

The same reaction in each source database:
- BiGG: ADP C10H12N5O10P2 [cytosol] + DTTP C10H13N2O14P3 [mitochondrion] = DTTP C10H13N2O14P3 [cytosol] + ADP C10H12N5O10P2 [mitochondrion]
- VMH: ADP [mitochondrion] + dTTP [cytosol] => ADP [cytosol] + dTTP [mitochondrion]

Names: DTTP transport via ADP antiport

Source identifiers: BiGG DNDPt45m, VMH DNDPt45m
MetaNetX MNXR97658
